MBD5: pathway-derived functional interactions
Reactome functional interaction network. Organism: Homo sapiens.

MBD5 is functionally linked, without direction, to [same complex] ASXL1, ASXL2, BAP1, FOXK1, FOXK2, HCFC1, KDM1B.